MNXR136237: isopentadecanoyl-phosphatidic acid phosphatase

Reaction: 1,2-diisopentadecanoyl-sn-glycerol 3-phosphate (MNXM6582) + H2O (WATER) = 1,2-Diisopentadecanoyl-sn-glycerol (MNXM7960) + phosphate (MNXM9)
Not balanced or not checked.
EC numbers: 3.1.3.4 (phosphatidate phosphatase)

The same reaction in each source database:
- ModelSEED rxn10241 (isopentadecanoyl-phosphatidic acid phosphatase): H2O + 1,2-diisopentadecanoyl-sn-glycerol 3-phosphate = Phosphate + H+ + 1,2-Diisopentadecanoyl-sn-glycerol
